OMP Cytochrome C (Red) (cpd49021) in ModelSEED biochemistry

formula FeR, charge -2

Formed in:
- Fe+2 [outside] + OMP Cytochrome C (Ox) [inside] <=> Fe+3 [outside] + OMP Cytochrome C (Red) [inside] (rxn60857)
Consumed in:
- H+ + Cytochrome c3+ + OMP Cytochrome C (Red) <=> Cytochrome c2+ + OMP Cytochrome C (Ox) (rxn60858)